2-[(2'-methylsulfanyl)propyl]maleate (cpd36021) in ModelSEED biochemistry

formula C8H10O4S, charge -2, mass 202.225; SMILES CSCCC/C(=C/C(=O)[O-])C(=O)[O-]; InChIKey RQAOZCCKOFEXBK-WAYWQWQTSA-L

Synonyms: (2Z)-2-[3-(methylsulfanyl)propyl]but-2-enedioate; 2-(2-methylsulfanyl)propylmaleate; 2-[(2'-methylthio)propyl]maleate

MetaCyc CPD-19477; ChEBI 133500

Formed in:
- 2-(3'-Methylthio)propylmalate <=> H2O + 2-[(2'-methylsulfanyl)propyl]maleate (rxn41769)
Consumed in:
- H2O + 2-[(2'-methylsulfanyl)propyl]maleate <=> 3-(3'-Methylthio)propylmalate (rxn43599)